Caption: Multifunctionality of factor VII-activating protease (FSAP): schematic representation of FSAP involvement in clot formation and lysis. Procoagulant functions include the activation of factor VII (FVII) to active factor VII (FVIIa) in the cardiolipin surface, elevated messenger RNA (mRNA) and protein expression of tissue factor (TF) in human macrophages, the inhibition of tissue factor pathway inhibitor (TFPI), and clot formation on polyethylenimine (PEI) surface. Profibrinolytic activities are represented by fibrinogen alterations leading to the lysis-susceptible blood clot as well as the activation of urokinase plasminogen activator (uPA) and tissue-type plasminogen activator (tPA) to two-chain uPA (tcuPA) and two-chain tPA (tctPA), respectively. Created in Biorender. Iga Schachta and Artur Słomka. (2025), https://BioRender.com
Paper: Factor VII-Activating Protease (FSAP) and Its Importance in Hemostasis—Part II: A Link Between FSAP, Blood Coagulation, and Fibrinolysis: A Narrative Review. Iga Schachta, et al. Int J Mol Sci. 2025 Nov;26(21). PMC12610144, F2
Pathway figure: Multifunctionality of factor VII-activating protease (FSAP): schematic representation of FSAP involvement in clot formation and lysis
